Pathway: tRNA-queuosine biosynthesis
Organism: Helicobacter pylori (strain DSM 105292 / G27)

Class: tRNA modification

Member: S-adenosylmethionine:tRNA ribosyltransferase-isomerase, gene queA (HPG27_366), UniProt B5ZAF2, EC 2.4.99.17
  7-aminomethyl-7-carbaguanosine(34) in tRNA + S-adenosyl-L-methionine = epoxyqueuosine(34) in tRNA + adenine + L-methionine + 2 H(+) [RHEA:32155]
  Location: Cytoplasm
  Evidence for the pathway: by sequence model
Member: NADPH-dependent 7-cyano-7-deazaguanine reductase, gene queF (HPG27_1336), UniProt B5Z935, EC 1.7.1.13
  7-aminomethyl-7-carbaguanine + 2 NADP(+) = 7-cyano-7-carbaguanine + 2 NADPH + 3 H(+) [RHEA:13409]
  Location: Cytoplasm
  Evidence for the pathway: by sequence model
Member: Queuine tRNA-ribosyltransferase, gene tgt (HPG27_260), UniProt B5ZA47, EC 2.4.2.29
  7-aminomethyl-7-carbaguanine + guanosine(34) in tRNA = 7-aminomethyl-7-carbaguanosine(34) in tRNA + guanine [RHEA:24104]
  Cofactors: Zn(2+)
  Evidence for the pathway: by sequence model
